MNXR162445: Ribulokinase/ribulose-5-phosphate 3-epimerase (Xylulose-5P forming)

Reaction: D-ribulose + ATP = D-xylulose 5-phosphate + H(+) + ADP
Mass and charge balanced.
Compounds:
- D-ribulose (MNXM1371690; chebi:17173), C5H10O5, charge 0, SMILES O=C(CO)[C@H](O)[C@H](O)CO
- ATP (MNXM3; chebi:30616), C10H12N5O13P3, charge -4, SMILES NC1=NC=NC2=C1N=CN2[C@@H]1O[C@H](COP(=O)([O-])OP(=O)([O-])OP(=O)([O-])[O-])[C@@H](O)[C@H]1O
- D-xylulose 5-phosphate (MNXM186; chebi:57737), C5H9O8P, charge -2, SMILES O=C(CO)[C@@H](O)[C@H](O)COP(=O)([O-])[O-]
- H(+) (MNXM1; mnx:PROTON), H, charge 1, SMILES [H+]
- ADP (MNXM40333; chebi:456216), C10H12N5O10P2, charge -3, SMILES NC1=NC=NC2=C1N=CN2[C@@H]1O[C@H](COP(=O)([O-])OP(=O)([O-])[O-])[C@@H](O)[C@H]1O

The same reaction in each source database:
- BiGG RBKRPE_h (Ribulokinase/ribulose-5-phosphate 3-epimerase (Xylulose-5P forming)): ADP C10H12N5O10P2 + H+ + D-Xylulose 5-phosphate = ATP C10H12N5O13P3 + D-Ribulose
